SynGO synapse annotation of Drd2
Organism: Mus musculus
Type: Gene Ontology causal activity model
Rationale: Fig.1: "Amphetamine and endocannabinoids produce frequency-dependent filtering at corticoaccumbal terminals" Fig.3: "D2Rs produce corticoaccumbal inhibition through endocannabinoids" - "Presynaptic inhibition through endocannabinoids is dependent on D2 and group 1 metabotropic glutamate receptors (mGluRs)" Fig.8: "Presynaptic excitation of D2R-expressing MSNs by D2Rs is prevented by endocannabinoids". Experimental description: "Male mice aged 4-9 weeks were housed with a 12 h light-dark cycle with ad libitum access to food and..."
Gene products: Drd2

Annotated activities:
1. activity of Drd2 [genetically encoded fluorescent electrophysiology assay, patch-clamp recording, pharmacological assay: PMID 22586226]
   part of: presynaptic modulation of chemical synaptic transmission (occurs in striatum) [PMID 22586226]